Reaction: 1,2-Diacyl-sn-glycerol(16:1(9Z)/16:0) + Phosphatidylcholine(18:1(9Z)/16:0) = 1-18:1(9Z)-2-lysophosphatidylcholine + Triacylglycerol (16:1(9Z)/16:0/16:0)
Not balanced or not checked.
Compounds:
- 1,2-Diacyl-sn-glycerol(16:1(9Z)/16:0) (MNXM1091520; biggM:12dgr1619Z160)
- Phosphatidylcholine(18:1(9Z)/16:0) (MNXM1093763; biggM:pc1819Z160)
- 1-18:1(9Z)-2-lysophosphatidylcholine (MNXM1091652; biggM:1agpc181)
- Triacylglycerol (16:1(9Z)/16:0/16:0) (MNXM1094190; biggM:tag1619Z160160)

The same reaction in each source database:
- BiGG: 1-18:1(9Z)-2-lysophosphatidylcholine + Triacylglycerol (16:1(9Z)/16:0/16:0) = 1,2-Diacyl-sn-glycerol(16:1(9Z)/16:0) + Phosphatidylcholine(18:1(9Z)/16:0)

Names: Phospholipid: diacylglycerol acyltransferase (16:1(9Z)/16:0/16:0)

Source identifiers: BiGG PLDAGAT_HDE_PALM_PALM_PC_5_c
MetaNetX MNXR161504
